2,2',2''-trichlorotriethylamine
Homo sapiens, Comparative Toxicogenomics Database, MeSH C009802

2,2',2''-trichlorotriethylamine results in increased activity of protein:
- TRPA1 (PMID 36693442)

Interactions in context:
- TRPA1 protein results in increased susceptibility to 2,2',2''-trichlorotriethylamine (PMID 36693442)

Effects on cell and tissue processes:
- 4-(4-chlorophenyl)-3-methylbut-3-en-2-oxime inhibits the reaction [[TRPA1 protein results in increased susceptibility to 2,2',2''-trichlorotriethylamine] which results in decreased cellular metabolic process], in HEK293 Cells (PMID 36693442)
- [TRPA1 protein results in increased susceptibility to 2,2',2''-trichlorotriethylamine] which results in decreased cellular metabolic process, in HEK293 Cells (PMID 36693442)
